AMP biosynthesis via salvage pathway in Shewanella putrefaciens (strain CN-32 / ATCC BAA-453)

Class: Purine metabolism

Sub-pathway: AMP from ADP
Step 1 of 1: Adenylate kinase, gene adk (Sputcn32_2297), UniProt A4Y7T5, EC 2.7.4.3
  AMP + ATP = 2 ADP [RHEA:12973]
  Location: Cytoplasm
  Function: Catalyzes the reversible transfer of the terminal phosphate group between ATP and AMP. Plays an important role in cellular energy homeostasis and in adenine nucleotide metabolism.
  Evidence for the pathway: by sequence model

Sub-pathway: AMP from adenine
Step 1 of 1: Adenine phosphoribosyltransferase, gene apt (Sputcn32_2303), UniProt A4Y7U1, EC 2.4.2.7
  AMP + diphosphate = 5-phospho-alpha-D-ribose 1-diphosphate + adenine [RHEA:16609]
  Location: Cytoplasm
  Evidence for the pathway: by sequence model
